Pathway figure: Apoptosis pathway
Paper: Staying alive: bacterial inhibition of apoptosis during infection. Christina S. Faherty, et al. Trends Microbiol. ;16(4):173-180. PMC2746948, Figure 1
Possible Homo sapiens genes, matched automatically to the figure's text: FAS, FADD, BID, APAF1

Caption: The apoptosis pathway. Apoptosis is activated by intrinsic and extrinsic pathways. In the intrinsic pathway, certain apoptotic stimuli alter the normal status of the Bcl-2 family of proteins (), which leads to permeabilization of the mitochondrial membrane. Under normal circumstances, the pro-survival proteins of the Bcl-2 family protect the mitochondrial membrane. Once cytochrome c (CytoC) is released into the cytosol, it binds to the apoptosome [], a complex of proteins made up of the apoptosis activating factor-1 (Apaf1) protein and the initiator caspase-9. A morphological change in the apoptosome results from cytochrome c binding, which causes caspase-9 to become activated. Caspase-9 activates the effector caspase-3, leading to apoptosis []. Caspase-3 is known as the ‘executioner caspase’, because it activates or cleaves various protein targets, which is detrimental to the cell and results in death []. Activation of caspase-9 and caspase-3 are normally inhibited by a family of proteins known as the inhibitor of apoptosis proteins (IAPs), and XIAP (X-linked IAP) is the most potent IAP []. In the extrinsic pathway, ligands such as Fas ligand (FasL) or tumor necrosis factor α (TNF-α) bind to death receptors on the membrane of the host cell. Trimerization of the death receptors follows, forming what is known as the death-inducing signaling complex (DISC), which includes the Fas-associated death domain (FADD) adaptor protein, the Flice-like inhibitory protein (FLIP), and procaspase-8 []. Caspase-8 is activated, which in turn directly activates caspase-3 []. In addition, caspase-8 activates the pro-apoptotic protein Bid, which stimulates the intrinsic pathway to enhance the apoptotic signal, because Bid activation eventually leads to cytochrome c release [].
